PPI network of HT consists of 43 nodes, 234 edges, an average node degree of 17, and a high-confidence interaction (0.7; )
Bioinformatics and In Vitro Studies Reveal the Importance of p53, PPARG and Notch Signaling Pathway in Inhibition of Breast Cancer Stem Cells by Hesperetin. Adam Hermawan, et al. Adv Pharm Bull. 2021 Feb;11(2):351-360. PMC8046396, F2

The PPI network of HT consists of 43 nodes, 234 edges, an average node degree of 17, and a high-confidence interaction (0.7; ). Furthermore, hub proteins were selected from the PPI network based on their degree score () including one DTP (PPARG). These results indicated that the biological effect of hesperetin is strongly correlated with PPARG. GO analysis of HT was classified into three groups, consisting of biological process, cellular component and molecular function (). HT was found to participate in the biological processes of cell cycle and cell proliferation. The HT is located in the nucleoplasm, cytosol extracellular matrix, and cytoplasm. Moreover, the HT has a molecular function in cyclin-dependent protein kinase regulator and inhibitor activity. KEGG-pathway enrichment analysis showed 21 pathways regulated by HT (), including the cell cycle, and TGF-beta, PPAR, Wnt, and Notch signaling pathways.

Candidate Homo sapiens genes, from OCR of the figure and alias matching: PCNA, RBL2, CCNE1, RBL1, PRMT5, CDKN1C, CCND2, CDKN1B, CDKN1A, ITGAV, CDKN2B, E2F4, CCND1, HES1, RB1, AR, TP53, CDKN2A, SMAD3, ESR1, NUMB, IGF1, MYC, CTNNB1, CYP19A1, PRL, PPARG, INS, IGFBP3, IL6, LEP, ADAM17, RXRA, APOE, ADIPOR1, APOA1, ADIPOR2, ANGPTL4, TNF
